Efficacy of Triphala extracts on the changes of obese fecal microbiome and metabolome in the human gut model
Efficacy of Triphala extracts on the changes of obese fecal microbiome and metabolome in the human gut model. Pincha Kwandee, et al. J Tradit Complement Med. 2023 Mar;13(2):207-217. PMC10037071, F7

Metabolic pathway of phenylalanine metabolism. The metabolite in the dark green box represents the positively identified metabolite that matched to both mzCloud and ChemSpider compound databases, the metabolite in the light green box represents the positively identified metabolite that matched to mzCloud or ChemSpider compound databases, the orange box represents the putatively identified metabolite, the blue box represents the metabolite which relates to this pathway (not found in this study) and the box plots of identified metabolites are displayed beside the corresponding metabolites. TP, Triphala extracts group; C, control group.
